ak2 (ZFIN:ZDB-GENE-030131-512)
Organism: Danio rerio
Type: Gene Ontology causal activity model

Annotated activities:
- ak2 acts causally upstream of or within hematopoietic stem cell differentiation [mutant phenotype: PMID 26150473]
- ak2 acts causally upstream of or within hematopoietic progenitor cell differentiation [mutant phenotype: PMID 26150473]
- ak2 acts causally upstream of or within leukocyte differentiation [mutant phenotype: PMID 19043417]